ursolic aldehyde (cpd35974) in ModelSEED biochemistry

formula C30H48O2, charge 0, mass 440.708; SMILES C[C@H]1[C@H](C)CC[C@]2(C=O)CC[C@]3(C)C(=CC[C@@H]4[C@@]5(C)CC[C@H](O)C(C)(C)[C@@H]5CC[C@]43C)[C@H]12; InChIKey VLFUANNVMXKBPF-ZAPOICBTSA-N

MetaCyc CPD-14495

Formed in:
- O2 + Reduced flavin + urs-12-ene-3,28-diol <=> 2 H2O + H+ + Flavin + ursolic aldehyde (rxn46766)
Consumed in:
- O2 + Reduced flavin + ursolic aldehyde <=> H2O + 2 H+ + Ursolic acid + Flavin (rxn44683)